Organism: Homo sapiens
EC: 3.1.3.16
Location: Cytoplasm
General function: Involved in hydrolase activity
Specific function: Catalytic subunit of protein phosphatase 6 (PP6). PP6 is a component of a signaling pathway regulating cell cycle progression in response to IL2 receptor stimulation. N-terminal domain restricts G1 to S phase progression in cancer cells, in part through control of cyclin D1. Downregulates MAP3K7 kinase activation of the IL1 signaling pathway by dephosphorylation of MAP3K7.
Domains: Metallophos (PF00149)

Reactions
A phosphoprotein + Water = a protein + Phosphate (experimental data)

Associated metabolites
Fe2+; Manganese; Phosphate; Calcium; Water; Cyclin D1

Gene Ontology
Biological process: G1/S transition of mitotic cell cycle; protein dephosphorylation
Cellular component: cytosol
Function: catalytic activity; hydrolase activity
Molecular function: protein serine/threonine phosphatase activity; metal ion binding

References
PMID 14702039, PMID 15489334, PMID 15164053, PMID 17079228, PMID 9013334, PMID 10227379, PMID 9647778, PMID 16769727, PMID 17568194, PMID 18186651

Protein: Serine/threonine-protein phosphatase 6 catalytic subunit (gene PPP6C, UniProt O00743, HMDBP08688, locus 9q33.3); also called PP6C